Glycerol degradation via glycerol kinase pathway in Escherichia coli O6:K15:H31 (strain 536 / UPEC)

Class: Polyol metabolism

Sub-pathway: sn-glycerol 3-phosphate from glycerol
Step 1 of 1: Glycerol kinase, gene glpK (ECP_4135), UniProt Q0TAD8, EC 2.7.1.30
  glycerol + ATP = sn-glycerol 3-phosphate + ADP + H(+) [RHEA:21644]
  Regulation: Activity of this regulatory enzyme is affected by several metabolites. Allosterically and non-competitively inhibited by fructose 1,6-bisphosphate (FBP) and unphosphorylated phosphocarrier protein EIIA-Glc (III-Glc), an integral component of the bacterial phosphotransferase (PTS) system.
  Function: Key enzyme in the regulation of glycerol uptake and metabolism. Catalyzes the phosphorylation of glycerol to yield sn-glycerol 3-phosphate.
  Evidence for the pathway: by sequence model

Sub-pathway: glycerone phosphate from sn-glycerol 3-phosphate (anaerobic route)
Step 1 of 1: Anaerobic glycerol-3-phosphate dehydrogenase subunit B, gene glpB (ECP_2284), UniProt Q0TFK1, EC 1.1.5.3
  a quinone + sn-glycerol 3-phosphate = dihydroxyacetone phosphate + a quinol [RHEA:18977]
  Cofactors: FMN
  Evidence for the pathway: by sequence model
